CHEK2: pathway-derived functional interactions
Reactome functional interaction network. Organism: Homo sapiens.

- CHEK2 acts on [activation, catalysis] CDC25A, CDC25C, TP53.
- CHEK2 acts on [activation] FOXM1.
- CHEK2 acts on [catalysis, same complex, shared input] ABRAXAS1, BABAM1, BABAM2, BARD1, BRCC3, H3-4, H4C1, HERC2, KAT5, NSD2, PIAS4, RNF168, UBE2N, UBE2V2, UIMC1.
- CHEK2 acts on [catalysis] MDM2, MDM4, TP63, TP73, TTC5.
- CHEK2 acts on and is acted on by [activation, catalysis, same complex, shared input] ATM, BRCA1, H2AX, MDC1, MRE11, NBN, RAD50, RNF8, TP53BP1.
- CHEK2 is acted on by [activation] PLK3.
- CHEK2 is acted on by [catalysis] ATR.
- CHEK2 is acted on by [expression control] STAT3.